Data on one enzyme class from the literature (BRENDA)
Reaction: ATP + 2-succinylbenzoate + CoA = ADP + phosphate + 2-succinylbenzoyl-CoA

Sieweke, H.J.; Leistner, E. o-Succinylbenzoate:coenzyme A ligase from anthraquinone producing cell suspension cultures of Galium mollugo (1992), Phytochemistry, 31, 2329-2335.
Organisms: Galium mollugo, Galium verum, Rubia tinctorum
Natural substrates and products: ATP + 2-succinylbenzoate + CoA -> ADP + phosphate + 2-succinylbenzoyl-CoA (the enzyme is involved in anthraquinone biosynthesis) [Galium mollugo]
Substrates and products: ATP + 2-succinylbenzoate + CoA -> ADP + phosphate + 2-succinylbenzoyl-CoA [Galium mollugo]; ATP + 2-succinylbenzoate + dephospho-CoA -> ADP + phosphate + 2-succinylbenzoyl-CoA (26% of the activity with CoA) [Galium mollugo]
Activators (+): Co2+ (less efficient activation than Mg2+) [Galium mollugo]; Mg2+ (activates) [Galium mollugo]; Mn2+ (less efficient activation than Mg2+) [Galium mollugo]; Ni2+ (less efficient activation than Mg2+) [Galium mollugo]
Inhibitors (-): DIECA [Galium mollugo]
KM: 0.0599 mM for CoA [Galium mollugo]; 0.0881 mM for ATP [Galium mollugo]; 0.1158 mM for o-succinylbenzoate [Galium mollugo]
Specific activity: 0.000834 µmol/min/mg [Galium mollugo]
Source tissue: cell culture [Galium mollugo, Rubia tinctorum, Galium verum]
pH optimum: 6.8 [Galium mollugo]
Temperature optimum: 28 °C [Galium mollugo]
pI: 7.5 (phosphoralyted enzyme form, isoelectric focusing) [Galium mollugo]; 8.7 (non-phosphorylated enzyme form, isoelectric focusing) [Galium mollugo]
Thermal stability: 20 °C (enzyme in crude extract, half-life: 9.3 h) [Galium mollugo]
Storage: -25°C, enzyme in crude extract has a half-life of 672 h [Galium mollugo]; 4°C, enzyme in crude extract has a half-life of 37 h [Galium mollugo]

Enzyme: EC 6.2.1.B1: O-succinylbenzoate-CoA ligase (ADP-forming).
Class: Ligases > Forming carbon-sulfur bonds > Acid-thiol ligases
Synonyms: OSB:CoA ligase